Ortholog: vitamin B12 transport system permease protein
KEGG ortholog K06073
Symbol: btuC

Pathways
- ABC transporters (map02010)

Functional classification
- KEGG Orthology (KO) > Brite Hierarchies > Protein families: signaling and cellular processes > Transporters
- Transporters > ABC transporters, prokaryotic type > Metallic cation, iron-siderophore and vitamin B12 transporters > Vitamin B12 transporter

Genes in model organisms
- Escherichia coli K-12 MG1655: btuC

Cross-references
- COG: COG4139
- TC: 3.A.1.13

References
- Friedrich MJ et al. Nucleotide sequence of the btuCED genes involved in vitamin B12 transport in Escherichia coli and homology with components of periplasmic-binding-protein-dependent transport systems. J Bacteriol 167:928-34 (1986) PMID:3528129
